MNXR200799: reaction in the MetaNetX namespace

Reaction: reduced [NADPH--hemoprotein reductase] + O2 + ibogamine = oxidized [NADPH--hemoprotein reductase] + noribogaine + H2O
Not balanced or not checked.
Compounds:
- reduced [NADPH--hemoprotein reductase] (MNXM1090405; rheaG:11964)
- O2 (MNXM735438; chebi:15379), O2, charge 0, SMILES O=O
- ibogamine (MNXM738334; chebi:146257), C19H25N2, charge 1, SMILES CC[C@H]1C[C@@H]2C[C@H]3C4=C(CC[N@@H+](C2)[C@@H]13)C1=C(C=CC=C1)N4
- oxidized [NADPH--hemoprotein reductase] (MNXM1090406; rheaG:11965)
- noribogaine (MNXM1112519; chebi:146258), C19H25N2O, charge 1, SMILES CC[C@H]1C[C@@H]2C[C@H]3C4=C(CC[N@@H+](C2)[C@@H]13)C1=C(C=CC(O)=C1)N4
- H2O (WATER; mnx:WATER), H2O, charge 0, SMILES [H]O[H]

The same reaction in each source database:
- Rhea 63244: (-)-ibogamine + reduced [NADPH--hemoprotein reductase] + O2 = noribogaine + oxidized [NADPH--hemoprotein reductase] + H2O + H(+)
